Ortholog: proto-oncogene tyrosine-protein kinase Kit
KEGG ortholog K05091
Symbol: KIT, SCFR, CD117
EC: 2.7.10.1

Pathways:
  MAPK signaling pathway (map04010)
  Ras signaling pathway (map04014)
  Rap1 signaling pathway (map04015)
  Phospholipase D signaling pathway (map04072)
  PI3K-Akt signaling pathway (map04151)
  Hematopoietic cell lineage (map04640)
  Melanogenesis (map04916)
  Pathways in cancer (map05200)
  Acute myeloid leukemia (map05221)
  Breast cancer (map05224)
  Central carbon metabolism in cancer (map05230)

Diseases:
  Acute myeloid leukemia (H00003)
  Testicular cancer (H00023)
  Breast cancer (H00031)
  Piebaldism (H00170)
  Mast-cell leukemia (H01511)
  Gastrotintestinal stromal tumor (H01591)
  Cutaneous mastocytosis (H02896)

Functional classification:
  KEGG Orthology (KO) > Brite Hierarchies > Protein families: metabolism > Protein kinases
  KEGG Orthology (KO) > Brite Hierarchies > Protein families: signaling and cellular processes > CD molecules
  Enzymes > 2. Transferases > 2.7  Transferring phosphorus-containing groups > 2.7.10  Protein-tyrosine kinases > 2.7.10.1  receptor protein-tyrosine kinase
  Protein kinases > Receptor tyrosine kinases (RTK) > PDGFR family [OT]
  CD molecules > Proteins

Genes in model organisms:
  Homo sapiens (human): KIT
  Mus musculus (house mouse): Kit
  Rattus norvegicus (rat): Kit
  Danio rerio (zebrafish): kita, kitb

References:
  Yarden Y et al. Human proto-oncogene c-kit: a new cell surface receptor tyrosine kinase for an unidentified ligand. EMBO J 6:3341-51 (1987) PMID:2448137
  Roskoski R Jr. Structure and regulation of Kit protein-tyrosine kinase--the stem cell factor receptor. Biochem Biophys Res Commun 338:1307-15 (2005) doi:10.1016/j.bbrc.2005.09.150
  Nocka K et al. Candidate ligand for the c-kit transmembrane kinase receptor: KL, a fibroblast derived growth factor stimulates mast cells and erythroid progenitors. EMBO J 9:3287-94 (1990) PMID:1698611
